Ubiquitination and degradation of RHOA by a CUL3-RING complex containing KCDT13 (Human)
Organism: Homo sapiens
Type: Gene Ontology causal activity model

Steps, upstream to downstream:
1. ubiquitin ligase complex scaffold activity, enabled by CUL3 (part of Cul3-RING ubiquitin ligase complex) [PMID 19782033]
   input: KCTD13 [PMID 19782033]
   part of: proteasome-mediated ubiquitin-dependent protein catabolic process [PMID 19782033]
   directly positively regulates (+) step 2 (KCTD13 ubiquitin-like ligase-substrate adaptor activity) [PMID 23453970]
2. ubiquitin-like ligase-substrate adaptor activity, enabled by KCTD13 (part of Cul3-RING ubiquitin ligase complex) [PMID 19782033]
   input: RHOA [PMID 19782033]
   part of: proteasome-mediated ubiquitin-dependent protein catabolic process [PMID 19782033]
   directly positively regulates (+) step 3 (RBX1 ubiquitin protein ligase activity) [PMID 23453970]
3. ubiquitin protein ligase activity, enabled by RBX1 (part of Cul3-RING ubiquitin ligase complex) [PMID 19782033]
   input: RHOA [PMID 19782033]
   part of: proteasome-mediated ubiquitin-dependent protein catabolic process [PMID 19782033]
   directly negatively regulates (-) step 4 (RHOA G protein activity) [PMID 19782033]
4. G protein activity, enabled by RHOA [PMID 21565175]
   occurs in: cytosol [PMID 1328215]
   part of: Rho protein signal transduction [PMID 21565175]

Gene products: CUL3, KCTD13, RBX1, RHOA